Reaction: 2,6-Dichloroindophenol + 5alpha-Androstane-3,17-dione <-> Reduced 2,6-dichlorophenolindophenol + 5alpha-Androst-1-ene-3,17-dione (SABIO-RK)

Mycobacterium tuberculosis: 3-oxosteroid 1-dehydrogenase (EC 1.3.99.4), kstD (P71864). Source: 3-Keto-5alpha-steroid Delta(1)-dehydrogenase from Rhodococcus erythropolis SQ1 and its orthologue in Mycobacterium tuberculosis H37Rv are highly specific enzymes that function in cholesterol catabolism (PMID 18031290).
  5alpha-Androstane-3,17-dione + 2,6-Dichloroindophenol => 5alpha-Androst-1-ene-3,17-dione + Reduced 2,6-dichlorophenolindophenol; cofactor FAD; rate law Michaelis-Menten; recombinant; pH 7.4, 30 °C; Km(5alpha-Androstane-3,17-dione) 0.000166 ± 1.6e-05 M, Vmax 2.967e-06 mol s^-1 g^-1, concentration(2,6-Dichloroindophenol) 8e-05 M
Rhodococcus erythropolis: 3-oxosteroid 1-dehydrogenase (EC 1.3.99.4), kstD3 (A9QAE5). Source: 3-Keto-5alpha-steroid Delta(1)-dehydrogenase from Rhodococcus erythropolis SQ1 and its orthologue in Mycobacterium tuberculosis H37Rv are highly specific enzymes that function in cholesterol catabolism (PMID 18031290).
  2,6-Dichloroindophenol + 5alpha-Androstane-3,17-dione => 5alpha-Androst-1-ene-3,17-dione + Reduced 2,6-dichlorophenolindophenol; cofactor FAD; rate law Michaelis-Menten; recombinant; pH 7.4, 30 °C; Km(5alpha-Androstane-3,17-dione) 7e-05 ± 1.2e-05 M, Vmax 3.6e-06 mol s^-1 g^-1, concentration(2,6-Dichloroindophenol) 8e-05 M
Rhodococcus erythropolis: 3-oxosteroid 1-dehydrogenase (EC 1.3.99.4), kstD2 (Q8RLT5). Source: 3-Keto-5alpha-steroid Delta(1)-dehydrogenase from Rhodococcus erythropolis SQ1 and its orthologue in Mycobacterium tuberculosis H37Rv are highly specific enzymes that function in cholesterol catabolism (PMID 18031290).
  5alpha-Androstane-3,17-dione + 2,6-Dichloroindophenol => 5alpha-Androst-1-ene-3,17-dione + Reduced 2,6-dichlorophenolindophenol; cofactor FAD; rate law Michaelis-Menten; recombinant; pH 7.4, 30 °C; concentration(2,6-Dichloroindophenol) 8e-05 M, Km(5alpha-Androstane-3,17-dione) 1.3e-05 ± 3e-06 M, Vmax 1.433e-05 mol s^-1 g^-1
Rhodococcus erythropolis: 3-oxosteroid 1-dehydrogenase (EC 1.3.99.4), kstD1 (Q9RA02). Source: 3-Keto-5alpha-steroid Delta(1)-dehydrogenase from Rhodococcus erythropolis SQ1 and its orthologue in Mycobacterium tuberculosis H37Rv are highly specific enzymes that function in cholesterol catabolism (PMID 18031290).
  5alpha-Androstane-3,17-dione + 2,6-Dichloroindophenol => Reduced 2,6-dichlorophenolindophenol + 5alpha-Androst-1-ene-3,17-dione; cofactor FAD; rate law Michaelis-Menten; recombinant; pH 7.4, 30 °C; concentration(2,6-Dichloroindophenol) 8e-05 M, Km(5alpha-Androstane-3,17-dione) 5.9e-05 ± 3e-06 M, Vmax 3.88e-05 mol s^-1 g^-1